Integrated Omic Approaches Reveal Molecular Mechanisms of Tolerance during Soybean and Meloidogyne incognita Interactions
Integrated Omic Approaches Reveal Molecular Mechanisms of Tolerance during Soybean and Meloidogyne incognita Interactions. Fabricio B. M. Arraes, et al. Plants (Basel). 2022 Oct;11(20):2744. PMC9612212, F4

Phenylpropanoid-derived metabolic pathways associated with soybean tolerance to M. incognita. According to the proteome and transcriptome analyses, the tolerance to root-knot nematode observed in the soybean genotype PI 595099 might be associated with a super production of secondary metabolites derived from the phenylpropanoids pathway, which directly affect nematodes parasitism. (a) Main branch of the phenylpropanoids pathway that converts the aromatic amino acid phenylalanine into p-Coumaric Acid and 4-Coumaroil-CoA. Phenylalanine is converted into cinnamic acid by the enzyme Phenylalanine Ammonia-Lyase (PAL) and subsequently into p-Coumaric Acid by the Cinnamate-4-Hydroxilase (C4H) and upregulated in the tolerant genotype. The p-Coumaric Acid is finally converted into 4-Coumaroil-CoA by the 4-Coumarate-CoA-Ligase, and also upregulated in the highly tolerant genotype. p-Coumaric Acid and 4-Coumaroil-CoA are the molecular backbones for the aromatic-derivative metabolic routes. (b) Pterocarpans-derived pathway, converging to glyceollin biosynthesis. The initial and final steps, comprising the reaction catalyzed by Chalcone Synthase (CHS) and Isoflavone Reductase (IFR), are hyperactive in the tolerant genotype. (c) Flavanone biosynthesis pathway, converging to naringenin production. The initial step of this derivative route is shared between flavanones and pterocarpans through the reaction catalyzed by the CHS. (d) Anthocyanins-derived route. Flavonoid-3′-Hydroxylase and Leucoanthocyanidin Dioxygenase (F3′H and LDOX), the main enzymes involved in the synthesis of the active anthocyanins pelargonidin and cyanidin, are upregulated in the tolerant genotype. (e) Lignin biosynthesis relies on the polymerization of aromatic alcohols derived from phenylalanine and tyrosine. A step of this pathway, which converts p-Coumaryl Alcohol into Coniferyl Alcohol and Sinapyl Alcohol (catalyzed by the enzyme Caffeoyl-CoA-3-o-Methyltransferase—CCoAMT) is upregulated in PI 595099 genotype. The final steps of lignin polymerization, catalyzed by cyclic reaction of Laccases (LCC) and Peroxidases (POX), are also upregulated in PI 595099. Light blue squares: no changes detected in expression levels. Dark blue squares: upregulated enzymes. 4CL—4-Coumarate-CoA-Ligase; C3′H—p-Coumaroyl-5-O-Shikimate 3′-Hydroxylase; C4H—Cinnamate-4-Hydroxilase; CAD—Cinnamyl Alcohol Dehydrogenase; CCoAMT—Caffeoyl-CoA-o-Methyltransferase; CCR—Cinnamoyl-CoA Reductase; CHI—Chalcone Isomerase; CHS—Chalcone Synthase; DFR—Dihydroflavonol 4-Reductase; F3′H—Flavonoid 3′-Hydroxylase; HCT—Hydroxycinnamoyl-CoA: Shikimate Hydroxycinnamoyl Transferase; I2′H—Isoflavone-2′-Hydroxylase; IFD—2-Hydroxy-Isoflavone Dehydrase; IFR—Isoflavone Reductase; IFS—2-Hydroxy-Isoflavone Synthase; LCC—Laccase; LDOX—Leucoanthocyanidin Dioxygenase; PAL—Phenylalanine Ammonia-Lyase; POX—Peroxidase.
